# O-ureido-L-serine/cysteine synthase
KEGG ortholog K19725
Symbol: dcsD
EC: 2.6.99.3, 2.5.1.47

Reactions catalysed
O-Acetyl-L-serine + Hydroxyurea <=> O-Ureido-L-serine + Acetate (R10461)

Pathways
Biosynthesis of various antibiotics (map00998)
Metabolic pathways (map01100)
Biosynthesis of secondary metabolites (map01110)

Modules
Cycloserine biosynthesis, arginine/serine => cycloserine (M00785)

Functional classification
Enzymes > 2. Transferases > 2.5  Transferring alkyl or aryl groups, other than methyl groups > 2.5.1  Transferring alkyl or aryl groups, other than methyl groups (only sub-subclass identified to date) > 2.5.1.47  cysteine synthase
Enzymes > 2. Transferases > 2.6  Transferring nitrogenous groups > 2.6.99  Transferring other nitrogenous groups > 2.6.99.3  O-ureido-L-serine synthase

Cross-references
COG: COG0031
GO: 0004124

References
Kumagai T et al. Molecular cloning and heterologous expression of a biosynthetic gene cluster for the antitubercular agent D-cycloserine produced by Streptomyces lavendulae. Antimicrob Agents Chemother 54:1132-9 (2010) doi:10.1128/AAC.01226-09
